Type: protein
Organism: Homo sapiens

Curated causal relations that act on it:
PRKCA (Protein kinase C alpha type) up-regulates [this protein] by phosphorylation at Ser113 (GQKFARKsTRRSIRL), Ser117 (ARKSTRRsIRLPETI).
  Evidence (PMID 7559487; Homo sapiens): [this protein] is a substrate for protein kinase c / a combination of phosphopeptide analysis and site-directed mutagenesis shows that three residues in the intervening sequence between the two [this protein] ph domains become phosphorylated: ser113, thr114, and ser117. /these results suggest that the phosphorylation of at least two of the sites is required for maximal [this protein] activity
  Evidence (PMID 8615792; Homo sapiens): To determine the role of pkc-dependent phosphorylation in [this protein] function, we mapped the phosphorylation sites in vivo of wild-type and site-directed mutants of [this protein] expressed in cos cells. Phosphorylation was found to occur almost exclusively on ser-113 and ser-117. Replacing all these sites with glycine decreased phosphorylation by > 90% and reduced [this protein]'s ability to inhibit phosphoinositide hydrolysis by as much as 80%.
  Evidence (PMID 7559487; Homo sapiens): To determine the role of pkc-dependent phosphorylation in [this protein] function, we mapped the phosphorylation sites in vivo of wild-type and site-directed mutants of [this protein] expressed in cos cells. Phosphorylation was found to occur almost exclusively on ser-113 and ser-117. Replacing all these sites with glycine decreased phosphorylation by > 90% and reduced [this protein]'s ability to inhibit phosphoinositide hydrolysis by as much as 80%.

Regulated entity: PLEK
Identifier: P08567
Protein name: Pleckstrin